RHEA:12540: alanine--tRNA ligase (part 2 of 3)

Enzyme classification: EC 6.1.1.7, alanine--tRNA ligase
Equation: tRNA(Ala) + L-alanine + ATP = L-alanyl-tRNA(Ala) + AMP + diphosphate
Left side:
- tRNA(Ala): GENERIC:9657; reactive part AMP 3'-end residue (CHEBI:78442)
- L-alanine [L-alanine zwitterion]: CHEBI:57972; formula C3H7NO2, charge 0; SMILES C[C@H]([NH3+])C(=O)[O-]
- ATP [ATP(4−)]: CHEBI:30616; formula C10H12N5O13P3, charge -4; SMILES Nc1ncnc2c1ncn2[C@@H]1O[C@H](COP(=O)([O-])OP(=O)([O-])OP(=O)([O-])[O-])[C@@H](O)[C@H]1O
Right side:
- L-alanyl-tRNA(Ala): GENERIC:9923; reactive part 3'-(L-alanyl)adenylyl group (CHEBI:78497)
- AMP [adenosine 5'-monophosphate(2−)]: CHEBI:456215; formula C10H12N5O7P, charge -2; SMILES Nc1ncnc2c1ncn2[C@@H]1O[C@H](COP(=O)([O-])[O-])[C@@H](O)[C@H]1O
- diphosphate [diphosphate(3−)]: CHEBI:33019; formula HO7P2, charge -3; SMILES O=P([O-])([O-])OP(=O)([O-])O
Reaction SMILES (left to right): *P(=O)([O-])OC[C@H]1O[C@@H](N2C=NC3=C(N)N=CN=C32)[C@H](O)[C@@H]1O.C[C@H]([NH3+])C(=O)[O-].NC1=NC=NC2=C1N=CN2[C@@H]1O[C@H](COP(=O)([O-])OP(=O)([O-])OP(=O)([O-])[O-])[C@@H](O)[C@H]1O>>*P(=O)([O-])OC[C@H]1O[C@@H](N2C=NC3=C(N)N=CN=C32)[C@H](O)[C@@H]1OC(=O)[C@H](C)[NH3+].NC1=NC=NC2=C1N=CN2[C@@H]1O[C@H](COP(=O)([O-])[O-])[C@@H](O)[C@H]1O.O=P([O-])([O-])OP(=O)([O-])O
Status: approved, chemically balanced.
Gene Ontology function: GO:0004813 alanine-tRNA ligase activity
Cross-references: EcoCyc ALANINE--TRNA-LIGASE-RXN; MetaCyc ALANINE--TRNA-LIGASE-RXN; KEGG R03038

- Francisella tularensis subsp. holarctica (strain LVS): alaS, Alanine--tRNA ligase (Q2A3A9; by sequence model)
- Francisella tularensis subsp. holarctica (strain OSU18): alaS, Alanine--tRNA ligase (Q0BLS9; by sequence model)
- Francisella tularensis subsp. mediasiatica (strain FSC147): alaS, Alanine--tRNA ligase (B2SH99; by sequence model)
- Francisella tularensis subsp. novicida (strain ATCC 15482 / CCUG 33449 / U112): alaS, Alanine--tRNA ligase (A0Q604; by sequence model)
- Francisella tularensis subsp. tularensis (strain FSC 198): alaS, Alanine--tRNA ligase (Q14HB9; by sequence model)
- Francisella tularensis subsp. tularensis (strain SCHU S4 / Schu 4): alaS, Alanine--tRNA ligase (Q5NFW7; by sequence model)
- Francisella tularensis subsp. tularensis (strain WY96-3418): alaS, Alanine--tRNA ligase (A4IZ01; by sequence model)
- Frankia alni (strain DSM 45986 / CECT 9034 / ACN14a): alaS, Alanine--tRNA ligase (Q0RF65; by sequence model)
- Frankia casuarinae (strain DSM 45818 / CECT 9043 / HFP020203 / CcI3): alaS, Alanine--tRNA ligase (Q2J821; by sequence model)
- Fusobacterium nucleatum subsp. nucleatum (strain ATCC 25586 / DSM 15643 / BCRC 10681 / CIP 101130 / JCM 8532 / KCTC 2640 / LMG 13131 / VPI 4355): alaS, Alanine--tRNA ligase (Q8RFJ8; by sequence model)
- Geobacillus kaustophilus (strain HTA426): alaS, Alanine--tRNA ligase (Q5KWU5; by sequence model)
- Geobacillus thermodenitrificans (strain NG80-2): alaS, Alanine--tRNA ligase (A4IR80; by sequence model)
- Geobacter metallireducens (strain ATCC 53774 / DSM 7210 / GS-15): alaS, Alanine--tRNA ligase (Q39Z77; by sequence model)
- Geobacter sulfurreducens (strain ATCC 51573 / DSM 12127 / PCA): alaS, Alanine--tRNA ligase (P61701; by sequence model)
- Geotalea uraniireducens (strain Rf4) (Geobacter uraniireducens): alaS, Alanine--tRNA ligase (A5GD98; by sequence model)
- Gloeobacter violaceus (strain ATCC 29082 / PCC 7421): alaS, Alanine--tRNA ligase (Q7NI36; by sequence model)
- Gluconobacter oxydans (strain 621H) (Gluconobacter suboxydans): alaS, Alanine--tRNA ligase (Q5FQ21; by sequence model)
- Granulibacter bethesdensis (strain ATCC BAA-1260 / CGDNIH1): alaS, Alanine--tRNA ligase (Q0BSD5; by sequence model)
- Haemophilus ducreyi (strain 35000HP / ATCC 700724): alaS, Alanine--tRNA ligase (Q7VLK0; by sequence model)
- Haemophilus influenzae (strain 86-028NP): alaS, Alanine--tRNA ligase (Q4QM86; by sequence model)
- Haemophilus influenzae (strain ATCC 51907 / DSM 11121 / KW20 / Rd): alaS, Alanine--tRNA ligase (P43815; by sequence model)
- Haemophilus influenzae (strain PittEE): alaS, Alanine--tRNA ligase (A5UDR0; by sequence model)
- Haemophilus influenzae (strain PittGG): alaS, Alanine--tRNA ligase (A5UHW6; by sequence model)
- Hahella chejuensis (strain KCTC 2396): alaS, Alanine--tRNA ligase (Q2SBT9; by sequence model)
- Halalkalibacterium halodurans (strain ATCC BAA-125 / DSM 18197 / FERM 7344 / JCM 9153 / C-125) (Bacillus halodurans): alaS, Alanine--tRNA ligase (Q9KDE6; by sequence model)
- Haloarcula marismortui (strain ATCC 43049 / DSM 3752 / JCM 8966 / VKM B-1809) (Halobacterium marismortui): alaS, Alanine--tRNA ligase (Q5UZE6; by sequence model)
- Halobacterium salinarum (strain ATCC 29341 / DSM 671 / R1): alaS, Alanine--tRNA ligase (B0R7I0; by sequence model)
- Halobacterium salinarum (strain ATCC 700922 / JCM 11081 / NRC-1) (Halobacterium halobium): alaS, Alanine--tRNA ligase (Q9HN24; by sequence model)
- Haloquadratum walsbyi (strain DSM 16790 / HBSQ001): alaS, Alanine--tRNA ligase (Q18E76; by sequence model)
- Halorhodospira halophila (strain DSM 244 / SL1) (Ectothiorhodospira halophila (strain DSM 244 / SL1)): alaS, Alanine--tRNA ligase (A1WXK5; by sequence model)
- Halorubrum lacusprofundi (strain ATCC 49239 / DSM 5036 / JCM 8891 / ACAM 34): alaS, Alanine--tRNA ligase (B9LUG4; by sequence model)
- Helicobacter acinonychis (strain Sheeba): alaS, Alanine--tRNA ligase (Q17ZF3; by sequence model)
- Helicobacter hepaticus (strain ATCC 51449 / 3B1): alaS, Alanine--tRNA ligase (Q7VHV4; by sequence model)
- Helicobacter pylori (strain ATCC 700392 / 26695) (Campylobacter pylori): alaS, Alanine--tRNA ligase (P56452; by sequence model)
- Helicobacter pylori (strain HPAG1): alaS, Alanine--tRNA ligase (Q1CS22; by sequence model)
- Helicobacter pylori (strain J99 / ATCC 700824) (Campylobacter pylori J99): alaS, Alanine--tRNA ligase (Q9ZJY5; by sequence model)
- Helicobacter pylori (strain Shi470): alaS, Alanine--tRNA ligase (B2UV04; by sequence model)
- Heliobacterium modesticaldum (strain ATCC 51547 / Ice1): alaS, Alanine--tRNA ligase (B0TFY7; by sequence model)
- Herminiimonas arsenicoxydans: alaS, Alanine--tRNA ligase (A4G2S9; by sequence model)
- Herpetosiphon aurantiacus (strain ATCC 23779 / DSM 785 / 114-95): alaS, Alanine--tRNA ligase (A9B660; by sequence model)
- Histophilus somni (strain 129Pt) (Haemophilus somnus): alaS, Alanine--tRNA ligase (Q0I426; by sequence model)
- Histophilus somni (strain 2336) (Haemophilus somnus): alaS, Alanine--tRNA ligase (B0UTE1; by sequence model)
- Hydrogenovibrio crunogenus (strain DSM 25203 / XCL-2) (Thiomicrospira crunogena): alaS, Alanine--tRNA ligase (Q31F91; by sequence model)
- Hyperthermus butylicus (strain DSM 5456 / JCM 9403 / PLM1-5): alaS, Alanine--tRNA ligase (A2BN65; by sequence model)
- Hyphomonas neptunium (strain ATCC 15444): alaS, Alanine--tRNA ligase (Q0BYM3; by sequence model)
- Idiomarina loihiensis (strain ATCC BAA-735 / DSM 15497 / L2-TR): alaS, Alanine--tRNA ligase (Q5QUV7; by sequence model)
- Ignicoccus hospitalis (strain KIN4/I / DSM 18386 / JCM 14125): alaS, Alanine--tRNA ligase (A8A8X8; by sequence model)
- Jannaschia sp. (strain CCS1): alaS, Alanine--tRNA ligase (Q28QV8; by sequence model)
- Janthinobacterium sp. (strain Marseille) (Minibacterium massiliensis): alaS, Alanine--tRNA ligase (A6SVH6; by sequence model)
- Kineococcus radiotolerans (strain ATCC BAA-149 / DSM 14245 / SRS30216): alaS, Alanine--tRNA ligase (A6WCF7; by sequence model)
- Klebsiella pneumoniae subsp. pneumoniae (strain ATCC 700721 / MGH 78578): alaS, Alanine--tRNA ligase (A6TCV9; by sequence model)
- Kocuria rhizophila (strain ATCC 9341 / DSM 348 / NBRC 103217 / DC2201): alaS, Alanine--tRNA ligase (B2GIA1; by sequence model)
- Korarchaeum cryptofilum (strain OPF8): alaS, Alanine--tRNA ligase (B1L762; by sequence model)
- Koribacter versatilis (strain Ellin345): alaS, Alanine--tRNA ligase (Q1IJG7)
- Lachnoclostridium phytofermentans (strain ATCC 700394 / DSM 18823 / ISDg) (Clostridium phytofermentans): alaS2, Alanine--tRNA ligase 2 (A9KLZ5); alaS1, Alanine--tRNA ligase 1 (A9KMW7; by sequence model)
- Lacticaseibacillus paracasei (strain ATCC 334 / BCRC 17002 / CCUG 31169 / CIP 107868 / KCTC 3260 / NRRL B-441) (Lactobacillus paracasei): alaS, Alanine--tRNA ligase (Q03B02)
- Lactiplantibacillus plantarum (strain ATCC BAA-793 / NCIMB 8826 / WCFS1) (Lactobacillus plantarum): alaS, Alanine--tRNA ligase (Q88V10)
- Lactobacillus acidophilus (strain ATCC 700396 / NCK56 / N2 / NCFM): alaS, Alanine--tRNA ligase (Q5FLW6; by sequence model)
- Lactobacillus delbrueckii subsp. bulgaricus (strain ATCC 11842 / DSM 20081 / BCRC 10696 / JCM 1002 / NBRC 13953 / NCIMB 11778 / NCTC 12712 / WDCM 00102 / Lb 14): alaS, Alanine--tRNA ligase (Q1G947; by sequence model)
- Lactobacillus delbrueckii subsp. bulgaricus (strain ATCC BAA-365 / Lb-18): alaS, Alanine--tRNA ligase (Q048Z3; by sequence model)
- Lactobacillus gasseri (strain ATCC 33323 / DSM 20243 / BCRC 14619 / CIP 102991 / JCM 1131 / KCTC 3163 / NCIMB 11718 / NCTC 13722 / AM63): alaS, Alanine--tRNA ligase (Q045P6; by sequence model)
- Lactobacillus helveticus (strain DPC 4571): alaS, Alanine--tRNA ligase (A8YTJ0; by sequence model)
- Lactobacillus johnsonii (strain CNCM I-12250 / La1 / NCC 533): alaS, Alanine--tRNA ligase (P61702; by sequence model)
- Lactococcus lactis subsp. cremoris (strain MG1363): alaS, Alanine--tRNA ligase (A2RME6; by sequence model)
- Lactococcus lactis subsp. cremoris (strain SK11): alaS, Alanine--tRNA ligase (Q02XE9; by sequence model)
- Lactococcus lactis subsp. lactis (strain IL1403) (Streptococcus lactis): alaS, Alanine--tRNA ligase (Q9CEW0; by sequence model)
- Latilactobacillus sakei subsp. sakei (strain 23K) (Lactobacillus sakei subsp. sakei): alaS, Alanine--tRNA ligase (Q38YN9; by sequence model)
- Lawsonia intracellularis (strain PHE/MN1-00): alaS, Alanine--tRNA ligase (Q1MP42; by sequence model)
- Legionella pneumophila (strain Corby): alaS, Alanine--tRNA ligase (A5ICV6; by sequence model)
- Legionella pneumophila (strain Lens): alaS, Alanine--tRNA ligase (Q5WVQ2; by sequence model)
- Legionella pneumophila (strain Paris): alaS, Alanine--tRNA ligase (Q5X4B7; by sequence model)
- Legionella pneumophila subsp. pneumophila (strain Philadelphia 1 / ATCC 33152 / DSM 7513): alaS, Alanine--tRNA ligase (Q5ZUJ9; by sequence model)
- Leifsonia xyli subsp. xyli (strain CTCB07): alaS, Alanine--tRNA ligase (Q6AFA1; by sequence model)
- Leptospira biflexa serovar Patoc (strain Patoc 1 / ATCC 23582 / Paris): alaS, Alanine--tRNA ligase (B0SPT4; by sequence model)
- Leptospira biflexa serovar Patoc (strain Patoc 1 / Ames): alaS, Alanine--tRNA ligase (B0SGD3; by sequence model)
- Leptospira borgpetersenii serovar Hardjo-bovis (strain JB197): alaS, Alanine--tRNA ligase (Q04QG6; by sequence model)
- Leptospira borgpetersenii serovar Hardjo-bovis (strain L550): alaS, Alanine--tRNA ligase (Q054G6; by sequence model)
- Leptospira interrogans serogroup Icterohaemorrhagiae serovar Lai (strain 56601): alaS, Alanine--tRNA ligase (Q8F0T4; by sequence model)
- Leptospira interrogans serogroup Icterohaemorrhagiae serovar copenhageni (strain Fiocruz L1-130): alaS, Alanine--tRNA ligase (P61703; by sequence model)
- Leptothrix cholodnii (strain ATCC 51168 / LMG 8142 / SP-6) (Leptothrix discophora (strain SP-6)): alaS, Alanine--tRNA ligase (B1Y1G9; by sequence model)
- Leuconostoc citreum (strain KM20): alaS, Alanine--tRNA ligase (B1MXP8)
- Leuconostoc mesenteroides subsp. mesenteroides (strain ATCC 8293 / DSM 20343 / BCRC 11652 / CCM 1803 / JCM 6124 / NCDO 523 / NBRC 100496 / NCIMB 8023 / NCTC 12954 / NRRL B-1118 / 37Y): alaS, Alanine--tRNA ligase (Q03YQ2)
- Levilactobacillus brevis (strain ATCC 367 / BCRC 12310 / CIP 105137 / JCM 1170 / LMG 11437 / NCIMB 947 / NCTC 947) (Lactobacillus brevis): alaS, Alanine--tRNA ligase (Q03R43; by sequence model)
- Ligilactobacillus salivarius (strain UCC118) (Lactobacillus salivarius): alaS, Alanine--tRNA ligase (Q1WT32; by sequence model)
- Listeria innocua serovar 6a (strain ATCC BAA-680 / CLIP 11262): alaS, Alanine--tRNA ligase (Q92BK9; by sequence model)
- Listeria monocytogenes serotype 4b (strain F2365): alaS, Alanine--tRNA ligase (Q71ZG6; by sequence model)
- Listeria monocytogenes serovar 1/2a (strain ATCC BAA-679 / EGD-e): alaS, Alanine--tRNA ligase (Q8Y722; by sequence model)
- Listeria welshimeri serovar 6b (strain ATCC 35897 / DSM 20650 / CCUG 15529 / CIP 8149 / NCTC 11857 / SLCC 5334 / V8): alaS, Alanine--tRNA ligase (A0AIV3; by sequence model)
- Lysinibacillus sphaericus (strain C3-41): alaS, Alanine--tRNA ligase (B1HUK4; by sequence model)
- Magnetococcus marinus (strain ATCC BAA-1437 / JCM 17883 / MC-1): alaS, Alanine--tRNA ligase (A0L3J9; by sequence model)
- Malacoplasma penetrans (strain HF-2) (Mycoplasma penetrans): alaS, Alanine--tRNA ligase (Q8EUR6; by sequence model)
- Mannheimia succiniciproducens (strain KCTC 0769BP / MBEL55E): alaS, Alanine--tRNA ligase (Q65VQ5; by sequence model)
- Maricaulis maris (strain MCS10) (Caulobacter maris): alaS, Alanine--tRNA ligase (Q0AQY6; by sequence model)
- Marinobacter nauticus (strain ATCC 700491 / DSM 11845 / VT8) (Marinobacter aquaeolei): alaS, Alanine--tRNA ligase (A1TZ92; by sequence model)
- Marinomonas sp. (strain MWYL1): alaS, Alanine--tRNA ligase (A6W1F1; by sequence model)
- Mesocricetus auratus (Golden hamster): Aars1, Alanine--tRNA ligase, cytoplasmic (Q8CFX8; by sequence model)
- Mesomycoplasma hyopneumoniae (strain 232) (Mycoplasma hyopneumoniae): alaS, Alanine--tRNA ligase (Q601M2; by sequence model)
- Mesomycoplasma hyopneumoniae (strain 7448) (Mycoplasma hyopneumoniae): alaS, Alanine--tRNA ligase (Q4A8G4; by sequence model)
- Mesomycoplasma hyopneumoniae (strain J / ATCC 25934 / NCTC 10110) (Mycoplasma hyopneumoniae): alaS, Alanine--tRNA ligase (Q4AAD3; by sequence model)
- Mesoplasma florum (strain ATCC 33453 / NBRC 100688 / NCTC 11704 / L1) (Acholeplasma florum): alaS, Alanine--tRNA ligase (Q6F0K3; by sequence model)
- Mesorhizobium japonicum (strain LMG 29417 / CECT 9101 / MAFF 303099) (Mesorhizobium loti (strain MAFF 303099)): alaS, Alanine--tRNA ligase (Q98NQ5; by sequence model)
- Metallosphaera sedula (strain ATCC 51363 / DSM 5348 / JCM 9185 / NBRC 15509 / TH2): alaS, Alanine--tRNA ligase (A4YH91; by sequence model)
- Methanobrevibacter smithii (strain ATCC 35061 / DSM 861 / OCM 144 / PS): alaS, Alanine--tRNA ligase (A5UKU6; by sequence model)
- Methanocaldococcus jannaschii (strain ATCC 43067 / DSM 2661 / JAL-1 / JCM 10045 / NBRC 100440) (Methanococcus jannaschii): alaS, Alanine--tRNA ligase (Q57984)
- Methanocella arvoryzae (strain DSM 22066 / NBRC 105507 / MRE50): alaS, Alanine--tRNA ligase (Q0W5Q9; by sequence model)
- Methanococcoides burtonii (strain DSM 6242 / NBRC 107633 / OCM 468 / ACE-M): alaS, Alanine--tRNA ligase (Q12U25; by sequence model)
- Methanococcus aeolicus (strain ATCC BAA-1280 / DSM 17508 / OCM 812 / Nankai-3): alaS, Alanine--tRNA ligase (A6UUN3; by sequence model)
- Methanococcus maripaludis (strain C5 / ATCC BAA-1333): alaS, Alanine--tRNA ligase (A4FZA5; by sequence model)
- Methanococcus maripaludis (strain C6 / ATCC BAA-1332): alaS, Alanine--tRNA ligase (A9A6Q2; by sequence model)
- Methanococcus maripaludis (strain C7 / ATCC BAA-1331): alaS, Alanine--tRNA ligase (A6VJ32; by sequence model)
- Methanococcus maripaludis (strain DSM 14266 / JCM 13030 / NBRC 101832 / S2 / LL): alaS, Alanine--tRNA ligase (P61710; by sequence model)
- Methanococcus vannielii (strain ATCC 35089 / DSM 1224 / JCM 13029 / OCM 148 / SB): alaS, Alanine--tRNA ligase (A6US09; by sequence model)
- Methanocorpusculum labreanum (strain ATCC 43576 / DSM 4855 / Z): alaS, Alanine--tRNA ligase (A2ST90; by sequence model)
- Methanoculleus marisnigri (strain ATCC 35101 / DSM 1498 / JR1): alaS, Alanine--tRNA ligase (A3CVP2; by sequence model)
- Methanopyrus kandleri (strain AV19 / DSM 6324 / JCM 9639 / NBRC 100938): alaS, Alanine--tRNA ligase (Q8TWY1; by sequence model)
- Methanoregula boonei (strain DSM 21154 / JCM 14090 / 6A8): alaS, Alanine--tRNA ligase (A7I7S4; by sequence model)
- Methanosarcina acetivorans (strain ATCC 35395 / DSM 2834 / JCM 12185 / C2A): alaS, Alanine--tRNA ligase (Q8TU79; by sequence model)
- Methanosarcina barkeri (strain Fusaro / DSM 804): alaS, Alanine--tRNA ligase (Q46CS0; by sequence model)
- Methanosarcina mazei (strain ATCC BAA-159 / DSM 3647 / Goe1 / Go1 / JCM 11833 / OCM 88) (Methanosarcina frisia): alaS, Alanine--tRNA ligase (Q8PWU0; by sequence model)
- Methanosphaera stadtmanae (strain ATCC 43021 / DSM 3091 / JCM 11832 / MCB-3): alaS, Alanine--tRNA ligase (Q2NEW4; by sequence model)
- Methanospirillum hungatei JF-1 (strain ATCC 27890 / DSM 864 / NBRC 100397 / JF-1): alaS, Alanine--tRNA ligase (Q2FQD6; by sequence model)
- Methanothermobacter thermautotrophicus (strain ATCC 29096 / DSM 1053 / JCM 10044 / NBRC 100330 / Delta H) (Methanobacterium thermoautotrophicum): alaS, Alanine--tRNA ligase (O27718; by sequence model)
- Methanothrix thermoacetophila (strain DSM 6194 / JCM 14653 / NBRC 101360 / PT) (Methanosaeta thermophila): alaS, Alanine--tRNA ligase (A0B6X3; by sequence model)
- Methylacidiphilum infernorum (isolate V4) (Methylokorus infernorum (strain V4)): alaS, Alanine--tRNA ligase (B3E044; by sequence model)
- Methylibium petroleiphilum (strain ATCC BAA-1232 / LMG 22953 / PM1): alaS, Alanine--tRNA ligase (A2SI90; by sequence model)
- Methylobacillus flagellatus (strain ATCC 51484 / DSM 6875 / VKM B-1610 / KT): alaS, Alanine--tRNA ligase (Q1H3U9; by sequence model)
- Methylobacterium radiotolerans (strain ATCC 27329 / DSM 1819 / JCM 2831 / NBRC 15690 / NCIMB 10815 / 0-1): alaS, Alanine--tRNA ligase (B1M0N0; by sequence model)
- Methylobacterium sp. (strain 4-46): alaS, Alanine--tRNA ligase (B0UGC4; by sequence model)
- Methylococcus capsulatus (strain ATCC 33009 / NCIMB 11132 / Bath): alaS, Alanine--tRNA ligase (Q60BS6; by sequence model)
- Methylorubrum extorquens (strain PA1) (Methylobacterium extorquens): alaS, Alanine--tRNA ligase (A9W5Y4; by sequence model)
- Methylorubrum populi (strain ATCC BAA-705 / NCIMB 13946 / BJ001) (Methylobacterium populi): alaS, Alanine--tRNA ligase (B1ZC90; by sequence model)
- Microcystis aeruginosa (strain NIES-843 / IAM M-2473): alaS, Alanine--tRNA ligase (B0JI84; by sequence model)
- Micromonas pusilla (strain CCMP1545) (Picoplanktonic green alga): MICPUCDRAFT_16345, Alanine--tRNA ligase, chloroplastic/mitochondrial (C1MR42; by sequence model)
- Moorella thermoacetica (strain ATCC 39073 / JCM 9320): alaS, Alanine--tRNA ligase (Q2RHZ3; by sequence model)
- Mycobacterium avium (strain 104): alaS, Alanine--tRNA ligase (A0QI75; by sequence model)
- Mycobacterium bovis (strain ATCC BAA-935 / AF2122/97): alaS, Alanine--tRNA ligase (Q7TYB1; by sequence model)
- Mycobacterium bovis (strain BCG / Pasteur 1173P2): alaS, Alanine--tRNA ligase (A1KLQ3; by sequence model)
- Mycobacterium leprae (strain TN): alaS, Alanine--tRNA ligase (Q9CCT0; by sequence model)
- Mycobacterium marinum (strain ATCC BAA-535 / M): alaS, Alanine--tRNA ligase (B2HNC1; by sequence model)
- Mycobacterium sp. (strain JLS): alaS, Alanine--tRNA ligase (A3PZ44; by sequence model)
- Mycobacterium sp. (strain KMS): alaS, Alanine--tRNA ligase (A1UFI3; by sequence model)
- Mycobacterium sp. (strain MCS): alaS, Alanine--tRNA ligase (Q1B9I0; by sequence model)
- Mycobacterium tuberculosis (strain ATCC 25177 / H37Ra): alaS, Alanine--tRNA ligase (A5U5Q5; by sequence model)
- Mycobacterium tuberculosis (strain ATCC 25618 / H37Rv): alaS, Alanine--tRNA ligase (P9WFW7; by sequence model)
- Mycobacterium tuberculosis (strain CDC 1551 / Oshkosh): alaS, Alanine--tRNA ligase (P9WFW6; by sequence model)
- Mycobacterium ulcerans (strain Agy99): alaS, Alanine--tRNA ligase (A0PPG6; by sequence model)
- Mycolicibacterium gilvum (strain PYR-GCK) (Mycobacterium gilvum (strain PYR-GCK)): alaS, Alanine--tRNA ligase (A4TBW4; by sequence model)
- Mycolicibacterium paratuberculosis (strain ATCC BAA-968 / K-10) (Mycobacterium paratuberculosis): alaS, Alanine--tRNA ligase (P61705; by sequence model)
- Mycolicibacterium smegmatis (strain ATCC 700084 / mc(2)155) (Mycobacterium smegmatis): alaS, Alanine--tRNA ligase (A0QWQ4; by sequence model)
- Mycolicibacterium vanbaalenii (strain DSM 7251 / JCM 13017 / BCRC 16820 / KCTC 9966 / NRRL B-24157 / PYR-1) (Mycobacterium vanbaalenii): alaS, Alanine--tRNA ligase (A1T8E8; by sequence model)
- Mycoplasma capricolum subsp. capricolum (strain California kid / ATCC 27343 / NCTC 10154): alaS, Alanine--tRNA ligase (Q2SSW4; by sequence model)
- Mycoplasma mobile (strain ATCC 43663 / 163K / NCTC 11711) (Mesomycoplasma mobile): alaS, Alanine--tRNA ligase (Q6KHK5; by sequence model)
- Mycoplasma mycoides subsp. mycoides SC (strain CCUG 32753 / NCTC 10114 / PG1): alaS, Alanine--tRNA ligase (P61704; by sequence model)
- Mycoplasmoides gallisepticum (strain R(low / passage 15 / clone 2)) (Mycoplasma gallisepticum): alaS, Alanine--tRNA ligase (Q7NBY8; by sequence model)
- Mycoplasmoides genitalium (strain ATCC 33530 / DSM 19775 / NCTC 10195 / G37) (Mycoplasma genitalium): alaS, Alanine--tRNA ligase (P47534; by sequence model)
- Mycoplasmoides pneumoniae (strain ATCC 29342 / M129 / Subtype 1) (Mycoplasma pneumoniae): alaS, Alanine--tRNA ligase (P75368; by sequence model)
- Mycoplasmopsis agalactiae (strain NCTC 10123 / CIP 59.7 / PG2) (Mycoplasma agalactiae): alaS, Alanine--tRNA ligase (A5IYK5; by sequence model)
- Mycoplasmopsis pulmonis (strain UAB CTIP) (Mycoplasma pulmonis): alaS, Alanine--tRNA ligase (Q98Q12; by sequence model)
- Mycoplasmopsis synoviae (strain 53) (Mycoplasma synoviae): alaS, Alanine--tRNA ligase (Q4A633; by sequence model)
- Myxococcus xanthus (strain DK1622): alaS, Alanine--tRNA ligase (Q1D084; by sequence model)
- Natranaerobius thermophilus (strain ATCC BAA-1301 / DSM 18059 / JW/NM-WN-LF): alaS, Alanine--tRNA ligase (B2A5J7; by sequence model)
- Natronomonas pharaonis (strain ATCC 35678 / DSM 2160 / CIP 103997 / JCM 8858 / NBRC 14720 / NCIMB 2260 / Gabara) (Halobacterium pharaonis): alaS, Alanine--tRNA ligase (Q3ITT7; by sequence model)
- Neisseria gonorrhoeae (strain ATCC 700825 / FA 1090): alaS, Alanine--tRNA ligase (Q5F7C4; by sequence model)
- Neisseria meningitidis serogroup A / serotype 4A (strain DSM 15465 / Z2491): alaS, Alanine--tRNA ligase (Q9JTG4; by sequence model)
- Neisseria meningitidis serogroup B (strain ATCC BAA-335 / MC58): alaS, Alanine--tRNA ligase (Q9JYG6; by sequence model)
- Neisseria meningitidis serogroup C (strain 053442): alaS, Alanine--tRNA ligase (A9M198; by sequence model)
- Neisseria meningitidis serogroup C / serotype 2a (strain ATCC 700532 / DSM 15464 / FAM18): alaS, Alanine--tRNA ligase (A1KV20; by sequence model)
- Nitratidesulfovibrio vulgaris (strain ATCC 29579 / DSM 644 / CCUG 34227 / NCIMB 8303 / VKM B-1760 / Hildenborough) (Desulfovibrio vulgaris): alaS, Alanine--tRNA ligase (P61700; by sequence model)
- Nitratidesulfovibrio vulgaris (strain DP4) (Desulfovibrio vulgaris): alaS, Alanine--tRNA ligase (A1VEQ6; by sequence model)
- Nitratiruptor sp. (strain SB155-2): alaS, Alanine--tRNA ligase (A6Q576; by sequence model)
- Nitrobacter hamburgensis (strain DSM 10229 / NCIMB 13809 / X14): alaS, Alanine--tRNA ligase (Q1QMV7; by sequence model)
- Nitrobacter winogradskyi (strain ATCC 25391 / DSM 10237 / CIP 104748 / NCIMB 11846 / Nb-255): alaS, Alanine--tRNA ligase (Q3ST43; by sequence model)
- Nitrosococcus oceani (strain ATCC 19707 / BCRC 17464 / JCM 30415 / NCIMB 11848 / C-107): alaS, Alanine--tRNA ligase (Q3JCK8; by sequence model)
- Nitrosomonas europaea (strain ATCC 19718 / CIP 103999 / KCTC 2705 / NBRC 14298): alaS, Alanine--tRNA ligase (Q82TF8; by sequence model)
- Nitrosomonas eutropha (strain DSM 101675 / C91 / Nm57): alaS, Alanine--tRNA ligase (Q0AHX2; by sequence model)
- Nitrosopumilus maritimus (strain SCM1): alaS, Alanine--tRNA ligase (A9A565; by sequence model)
- Nitrosospira multiformis (strain ATCC 25196 / NCIMB 11849 / C 71): alaS, Alanine--tRNA ligase (Q2YD40; by sequence model)
- Nocardia farcinica (strain IFM 10152): alaS, Alanine--tRNA ligase (Q5YTJ9; by sequence model)
- Nocardioides sp. (strain ATCC BAA-499 / JS614): alaS, Alanine--tRNA ligase (A1SJC7; by sequence model)
- Nostoc punctiforme (strain ATCC 29133 / PCC 73102): alaS, Alanine--tRNA ligase (B2J876; by sequence model)
- Nostoc sp. (strain PCC 7120 / SAG 25.82 / UTEX 2576): alaS, Alanine--tRNA ligase (Q8YUD4; by sequence model)
- Novosphingobium aromaticivorans (strain ATCC 700278 / DSM 12444 / CCUG 56034 / CIP 105152 / NBRC 16084 / F199): alaS, Alanine--tRNA ligase (Q2G8V0; by sequence model)
- Oceanobacillus iheyensis (strain DSM 14371 / CIP 107618 / JCM 11309 / KCTC 3954 / HTE831): alaS, Alanine--tRNA ligase (Q8EPS9; by sequence model)
- Oenococcus oeni (strain ATCC BAA-331 / PSU-1): alaS, Alanine--tRNA ligase (Q04EQ9)
- Oleidesulfovibrio alaskensis (strain ATCC BAA-1058 / DSM 17464 / G20) (Desulfovibrio alaskensis): alaS, Alanine--tRNA ligase (Q30YS5; by sequence model)
- Onion yellows phytoplasma (strain OY-M): alaS, Alanine--tRNA ligase (Q6YQR8; by sequence model)
- Opitutus terrae (strain DSM 11246 / JCM 15787 / PB90-1): alaS, Alanine--tRNA ligase (B1ZZ40; by sequence model)
- Orientia tsutsugamushi (strain Boryong) (Rickettsia tsutsugamushi): alaS, Alanine--tRNA ligase (A5CD03; by sequence model)
- Orientia tsutsugamushi (strain Ikeda) (Rickettsia tsutsugamushi): alaS, Alanine--tRNA ligase (B3CST3; by sequence model)
- Oryza sativa subsp. indica (Rice): OsI_22356, Alanine--tRNA ligase, chloroplastic/mitochondrial (B8B4H5; by sequence model)
- Oryza sativa subsp. japonica (Rice): Os06g0245800, Alanine--tRNA ligase, chloroplastic/mitochondrial (B9FSH5; by sequence model)
- Ostreococcus lucimarinus (strain CCE9901): OSTLU_32618, Alanine--tRNA ligase, chloroplastic/mitochondrial (A4S051; by sequence model)
- Ostreococcus tauri (Marine green alga): Ot07g01880, Probable alanine--tRNA ligase, chloroplastic/mitochondrial (Q015G2; by sequence model)
- Paenarthrobacter aurescens (strain TC1): alaS, Alanine--tRNA ligase (A1R709; by sequence model)
- Parabacteroides distasonis (strain ATCC 8503 / DSM 20701 / CIP 104284 / JCM 5825 / NCTC 11152): alaS, Alanine--tRNA ligase (A6LEZ8; by sequence model)
- Paraburkholderia phymatum (strain DSM 17167 / CIP 108236 / LMG 21445 / STM815) (Burkholderia phymatum): alaS, Alanine--tRNA ligase (B2JK72; by sequence model)
- Paraburkholderia phytofirmans (strain DSM 17436 / LMG 22146 / PsJN) (Burkholderia phytofirmans): alaS, Alanine--tRNA ligase (B2SZN0; by sequence model)
- Paraburkholderia xenovorans (strain LB400): alaS, Alanine--tRNA ligase (Q13W97; by sequence model)
- Paracidovorax citrulli (strain AAC00-1) (Acidovorax citrulli): alaS, Alanine--tRNA ligase (A1TRL4; by sequence model)
- Paracoccus denitrificans (strain Pd 1222): alaS, Alanine--tRNA ligase (A1AZL6; by sequence model)
- Parafrankia sp. (strain EAN1pec): alaS, Alanine--tRNA ligase (A8LCW4; by sequence model)
- Paramagnetospirillum magneticum (strain ATCC 700264 / AMB-1) (Magnetospirillum magneticum): alaS, Alanine--tRNA ligase (Q2W1D9; by sequence model)
- Parasynechococcus marenigrum (strain WH8102): alaS, Alanine--tRNA ligase (Q7U3R9; by sequence model)
- Parvibaculum lavamentivorans (strain DS-1 / DSM 13023 / NCIMB 13966): alaS, Alanine--tRNA ligase (A7HWA5; by sequence model)
- Pasteurella multocida (strain Pm70): alaS, Alanine--tRNA ligase (P57933; by sequence model)
- Pectobacterium atrosepticum (strain SCRI 1043 / ATCC BAA-672) (Erwinia carotovora subsp. atroseptica): alaS, Alanine--tRNA ligase (Q6D1T0; by sequence model)
- Pediococcus pentosaceus (strain ATCC 25745 / CCUG 21536 / LMG 10740 / 183-1w): alaS, Alanine--tRNA ligase (Q03ER8; by sequence model)
- Pelagibacter ubique (strain HTCC1062): alaS, Alanine--tRNA ligase (Q4FMX6; by sequence model)
- Pelobacter propionicus (strain DSM 2379 / NBRC 103807 / OttBd1): alaS, Alanine--tRNA ligase (A1ATU9; by sequence model)
- Pelotomaculum thermopropionicum (strain DSM 13744 / JCM 10971 / SI): alaS, Alanine--tRNA ligase (A5D3F4; by sequence model)
- Petrotoga mobilis (strain DSM 10674 / SJ95): alaS, Alanine--tRNA ligase (A9BJE0; by sequence model)
- Phocaeicola vulgatus (strain ATCC 8482 / DSM 1447 / JCM 5826 / CCUG 4940 / NBRC 14291 / NCTC 11154) (Bacteroides vulgatus): alaS, Alanine--tRNA ligase (A6L1L8; by sequence model)
- Photobacterium profundum (strain SS9): alaS, Alanine--tRNA ligase (Q6LMU3; by sequence model)
- Photorhabdus laumondii subsp. laumondii (strain DSM 15139 / CIP 105565 / TT01) (Photorhabdus luminescens subsp. laumondii): alaS, Alanine--tRNA ligase (Q7N7A5; by sequence model)
- Picosynechococcus sp. (strain ATCC 27264 / PCC 7002 / PR-6) (Agmenellum quadruplicatum): alaS, Alanine--tRNA ligase (B1XP68; by sequence model)
- Picrophilus torridus (strain ATCC 700027 / DSM 9790 / JCM 10055 / NBRC 100828 / KAW 2/3): alaS, Alanine--tRNA ligase (Q6L1Z4; by sequence model)
- Polaromonas naphthalenivorans (strain CJ2): alaS, Alanine--tRNA ligase (A1VQK2; by sequence model)
- Polaromonas sp. (strain JS666 / ATCC BAA-500): alaS, Alanine--tRNA ligase (Q129G8; by sequence model)
- Polynucleobacter asymbioticus (strain DSM 18221 / CIP 109841 / QLW-P1DMWA-1) (Polynucleobacter necessarius subsp. asymbioticus): alaS, Alanine--tRNA ligase (A4SZL8; by sequence model)
- Pongo abelii (Sumatran orangutan) (Pongo pygmaeus abelii): AARS1, Alanine--tRNA ligase, cytoplasmic (Q5RC02; by sequence model)
- Populus trichocarpa (Western balsam poplar) (Populus balsamifera subsp. trichocarpa): POPTRDRAFT_821063, Alanine--tRNA ligase, chloroplastic/mitochondrial (B9HQZ6; by sequence model)
- Porphyromonas gingivalis (strain ATCC BAA-308 / W83): alaS, Alanine--tRNA ligase (Q7MV54; by sequence model)
- Prochlorococcus marinus (strain AS9601): alaS, Alanine--tRNA ligase (A2BNH2; by sequence model)
- Prochlorococcus marinus (strain MIT 9211): alaS, Alanine--tRNA ligase (A9B9E5; by sequence model)
- Prochlorococcus marinus (strain MIT 9215): alaS, Alanine--tRNA ligase (A8G242; by sequence model)
- Prochlorococcus marinus (strain MIT 9301): alaS, Alanine--tRNA ligase (A3PA95; by sequence model)
- Prochlorococcus marinus (strain MIT 9303): alaS, Alanine--tRNA ligase (A2CDK7; by sequence model)
- Prochlorococcus marinus (strain MIT 9312): alaS, Alanine--tRNA ligase (Q31DD9; by sequence model)
- Prochlorococcus marinus (strain MIT 9313): alaS, Alanine--tRNA ligase (Q7V419; by sequence model)
- Prochlorococcus marinus (strain MIT 9515): alaS, Alanine--tRNA ligase (A2BTZ9; by sequence model)
